Organism: Homo sapiens
Source: CollecTRI2
Regulator class: transcription cofactor
Content: signed links from curated resources and from text mining of abstracts (ExTRI2); counts in brackets are statements of an increase or a decrease

Activated targets (14):
- AKT1 (AKT serine/threonine kinase 1): ExTRI2 (2 up, 0 down); PMID 37402034, 19997978
- BCL2 (BCL2 apoptosis regulator): ExTRI2; PMID 37402034
- CTSB (cathepsin B): ExTRI2; PMID 26163874
- CTSL (cathepsin L): ExTRI2; PMID 26163874
- FGF21 (fibroblast growth factor 21): ExTRI2; PMID 30917000
- FOXP1 (forkhead box P1): ExTRI2; PMID 32320986
- ILK (integrin linked kinase): ExTRI2; PMID 24896341
- MAPK14 (mitogen-activated protein kinase 14): ExTRI2 (3 up, 0 down); PMID 16906332
- MYH11 (myosin heavy chain 11): ExTRI2; PMID 35349881
- RAB7A (RAB7A, member RAS oncogene family): ExTRI2 (2 up, 0 down); PMID 25774384
- SLC2A4 (solute carrier family 2 member 4): ExTRI2; PMID 36528955
- TAGLN (transgelin): ExTRI2; PMID 35349881
- UCP1 (uncoupling protein 1): ExTRI2 (8 up, 0 down); PMID 30295852, 34647124, 35007381, 30917000
- VEGFA (vascular endothelial growth factor A): ExTRI2 (3 up, 0 down); PMID 24896346, 25679992

Repressed targets (17):
- CASP8 (caspase 8): ExTRI2; PMID 29864918
- CCNA2 (cyclin A2): ExTRI2; PMID 21263217
- HSPA4 (heat shock protein family A (Hsp70) member 4): ExTRI2, TRRUST (0 up, 2 down); PMID 9710587
- FN1 (fibronectin 1): ExTRI2; PMID 18267954
- ACTA2 (actin alpha 2, smooth muscle): ExTRI2 (0 up, 3 down); PMID 33824277
- NUP62 (nucleoporin 62): ExTRI2; PMID 25774384
- ACTA1 (actin alpha 1, skeletal muscle): ExTRI2; PMID 23040447
- CASP9 (caspase 9): ExTRI2 (0 up, 2 down); PMID 29864918, 16906332
- FBXO27 (F-box protein 27): ExTRI2; PMID 37658156
- IGF2 (insulin like growth factor 2): ExTRI2; PMID 18691225
- TP53 (tumor protein p53): ExTRI2; PMID 19997978
- CASP3 (caspase 3): ExTRI2 (0 up, 3 down); PMID 29864918, 20060003
- IGF2R (insulin like growth factor 2 receptor): ExTRI2; PMID 18691225, 12934103
- BAX (BCL2 associated X, apoptosis regulator): ExTRI2; PMID 37402034
- VHL (von Hippel-Lindau tumor suppressor): ExTRI2; PMID 25679992
- HIF1A (hypoxia inducible factor 1 subunit alpha): ExTRI2 (1 up, 1 down); PMID 25679992
- CDC42 (cell division cycle 42): ExTRI2 (2 up, 1 down); PMID 33824277, 24896341

Targets with no sign in the literature, given a positive sign by the database's default rules (1):
- TGFB1 (transforming growth factor beta 1): ExTRI2; PMID 35349881

Regulator: CREG1 (cellular repressor of E1A stimulated genes 1)
